Regulon: MetJ regulon
Species: Alteromonas macleodii 'Deep ecotype'
Database: RegPrecise 3
Biological process: Methionine metabolism; Methionine biosynthesis
Effector: S-adenosylmethionine
Regulator family: MetJ
Regulator locus tag: MADE_03523
Regulog: MetJ - Alteromonadales
Regulator type: Transcription factor
Regulation mode: repressor
Size: 10 genes in 6 operons
Method: comparative genomics reconstruction; positions are relative to the first gene's start codon

Regulated operons:
Operon metF
  Sites: TGACGTCT-(0)-AGACATAT at -73 (score 6.3); AGACGTCT-(0)-AAACGTCT at -45 (score 8.1)
  metF (MADE_03524): 5,10-methylenetetrahydrofolate reductase (EC 1.5.1.20)
Operon serA
  Site: AGACGTCT-(0)-AGATGTCT at -93 (score 8)
  serA (MADE_03208): D-3-phosphoglycerate dehydrogenase (EC 1.1.1.95)
Operon metK
  Site: AGACTTTT-(0)-AGACGTCT at -95 (score 7.4)
  metK (MADE_03161): S-adenosylmethionine synthetase (EC 2.5.1.6)
Operon thrA-thrB-thrC
  Sites: TGACTTAT-(0)-AGACGTCT at -250 (score 6.1); AGACGTCT-(0)-ATACGGCA at -242 (score 6.3)
  thrA (MADE_03328): Aspartokinase (EC 2.7.2.4) / Homoserine dehydrogenase (EC 1.1.1.3)
  thrB (MADE_03327): Homoserine kinase (EC 2.7.1.39)
  thrC (MADE_03326): Threonine synthase (EC 4.2.3.1)
Operon metA-metH2-metH
  Sites: AAACGTTT-(0)-AGACGTCT at -89 (score 7.2); AGACGTCT-(0)-AGACGTAA at -81 (score 6.6)
  metA (MADE_02861): Homoserine O-succinyltransferase (EC 2.3.1.46)
  metH2 (MADE_02860): 5-methyltetrahydrofolate--homocysteine methyltransferase (EC 2.1.1.13)
  metH (MADE_02859): 5-methyltetrahydrofolate--homocysteine methyltransferase (EC 2.1.1.13)
Operon metJ
  Sites: AGACGTTT-(0)-AGACGTCT at -132 (score 7.8); AGACGTCA-(0)-AGAGGTTT at -96 (score 6)
  metJ (MADE_03523): S-adenosylmethionine-responsive transcriptional repressor MetJ
